HACD2
Organism: Homo sapiens
Identifier: Q6Y1H2
Protein name: Very-long-chain (3R)-3-hydroxyacyl-CoA dehydratase 2

Regulation collected from pathway and interaction resources:
AR (Androgen receptor) regulates transcription of HACD2 [HTRIdb; PMID 20610535]
YY1 (Transcriptional repressor protein YY1) induces transcription of HACD2 [DoRothEA-A, ENCODE-proximal, HOCOMOCO, JASPAR, ORegAnno, DoRothEA confidence A; PMID 22951020]
Binding partners, no direction known: BCAP31 [HPRD, Lit-BM-17, SPIKE; PMID 15024066, 17145710]; TECR [HuRI, IntAct; PMID 25416956, 30021884, 32296183]

Intercellular roles and location: intracellular, transmembrane